Reaction: H2O + 5-(Thiobutyl)butyrolactone <-> Unknown (SABIO-RK)
MetaNetX Reaction: MNXR131175

Homo sapiens: 1,4-lactonase (EC 3.1.1.25), PON1 (P27169). Source: The histidine 115-histidine 134 dyad mediates the lactonase activity of mammalian serum paraoxonases (PMID 16407305).
  5-(Thiobutyl)butyrolactone + H2O => Unknown; cofactor Ca2+; rate law Michaelis-Menten; recombinant; pH 8; Km(5-(Thiobutyl)butyrolactone) 0.00027 ± 4e-05 M, concentration(Ca2+) 0.001 M, kcat/Km(5-(Thiobutyl)butyrolactone) 4.4e+05 ± 5.5e+04 M^-1 s^-1, kcat 116 ± 4 s^-1